Organism: Homo sapiens

Regulation collected from pathway and interaction resources:
[this gene product] ([this gene product]) activates [this gene product] [BioGRID, HINT, HPRD, HPRD-phos, InnateDB, Kinexus, Lit-BM-17, NetPath, PhosphoSite, SIGNOR, SPIKE, dbPTM, iPTMnet, phosphoELM; PMID 9698567, 10438543, 10617633, 16291755, 18070606, 19220318, 21903390, 24779514, 25605870, 27504936, 27578246, 27789138, 29890824, 32292557, 34601763, 16497976, 17016520, 17389395, 20058876, 8657103, 9820500, 9857068, 11356834, 12522270, 10092764, 15143214, 15240695, 16371368, 19783684, 7538118, 8666899, 9535867, 9446655, 21469132]
LYN (Tyrosine-protein kinase Lyn) activates [this gene product] [Adhesome, CA1, Cui2007, DIP, HPRD, HPRD-phos, InnateDB, KEGG, Kinexus, NetPath, PhosphoPoint, PhosphoSite, REACH, SIGNOR, SPIKE, Sparser, Wang, dbPTM, iPTMnet, phosphoELM; PMID 10477689, 10592173, 11536198, 7797565, 7831290, 8621719, 9820500, 8657103, 9857068, 19285079, 8666899, 10022120, 11380624, 15701717, 18818202, 24129562, 24607955, 27258042, 28082678, 30923129, 9535867, 24547708, 25045209, 30104977, 7513017, 17389395, 18083107, 19369195, 21469132]
CBL (E3 ubiquitin-protein ligase CBL) activates or inhibits [this gene product] [Adhesome, BioGRID, DOMINO, HINT, HPRD, InnateDB, IntAct, LMPID, Lit-BM-17, NetPath, SIGNOR, SPIKE, Wang; PMID 10570266, 10617633, 11042121, 11331248, 11742985, 12435267, 15536084, 15556646, 15577829, 18273061, 19419964, 7721825, 8621719, 9857068, 31120930, 9535867, 10540342, 11133830, 15737992, 16289966, 19081591]
VAV1 (Proto-oncogene vav) activates [this gene product] [Adhesome, HINT, HPRD, InnateDB, Li2012, Lit-BM-17, NetPath, Reactome, SIGNOR, SPIKE, Wang; PMID 10592173, 11262396, 11331248, 8900182, 8986718, 9151714, 10092764, 16189514, 12573241, 16546099, 23180781, 23331499, 24243840, 29145629, 7518558, 8629002, 8630736, 8809042]
PLCG1 (1-phosphatidylinositol 4,5-bisphosphate phosphodiesterase gamma-1) activates [this gene product] [Adhesome, DIP, HINT, HPRD, InnateDB, Li2012, Wang; PMID 10592173, 7744830, 7831290, 8627166, 8657103, 15144186, 1689310, 7682059, 8885868]
PTPN6 (Tyrosine-protein phosphatase non-receptor type 6) inhibits [this gene product] [Adhesome, HINT, HPRD, InnateDB, KEGG, Li2012, NCI-PID, SIGNOR, SPIKE, Wang; PMID 10072516, 10458769, 10592173, 10747947, 11356834, 12763134, 10871605, 9058799, 16189514]
FCGR2A (Low affinity immunoglobulin gamma Fc region receptor II-a) activates [this gene product] [BioGRID, HINT, HPRD, InnateDB, KEGG, Li2012, Wang; PMID 11141335, 15136586, 7487883, 8663460, 9268059, 8756631, 9280292, 9295288]
LCK (Tyrosine-protein kinase Lck) activates [this gene product] [DOMINO, HINT, HPRD, IntAct, Lit-BM-17, NetworKIN, PhosphoPoint, SPIKE, Wang; PMID 15536084, 7539035, 8621719, 8798676, 8798764, 17570479, 7513017, 16189514]
STAT3 (Signal transducer and activator of transcription 3) activates [this gene product] [Adhesome, HINT, HPRD, HuRI, IntAct, SPIKE; PMID 10777558, 10825200, 21516116, 20133729, 25416956, 31515488, 32296183, 16189514]
SHC1 (SHC-transforming protein 1) activates [this gene product] [Adhesome, HPRD; PMID 10592173, 7896829, 9199344, 10482988, 9096689, 9388490, 9710204]
SRC (Proto-oncogene tyrosine-protein kinase Src) activates [this gene product] [Adhesome, BioGRID, CA1, Cui2007, HINT, HPRD, Li2012, NetworKIN, PhosphoPoint, REACH, SPIKE, Wang; PMID 17353363, 7513017, 9389695, 15173175, 17570479, 23100514, 16189514]
FCER1G (High affinity immunoglobulin epsilon receptor subunit gamma) activates [this gene product] [BioGRID, HINT, HPRD, InnateDB, KEGG, Li2012, Lit-BM-17, SPIKE, Wang; PMID 8071371, 18402654, 8663460, 8810294, 9280292, 17145710]
FYN (Tyrosine-protein kinase Fyn) activates [this gene product] [Adhesome, HINT, HPRD, InnateDB, NetPath, NetworKIN, PhosphoPoint, SPIKE, Wang; PMID 10477689, 7797565, 9535867, 17570479, 16713569, 7513017]
CTTN (Src substrate cortactin) activates [this gene product] [Adhesome, BioGRID, HPRD, InnateDB, Lit-BM-17, SPIKE; PMID 10438543, 11389697, 8636079, 25241761, 16189514]
BTK (Tyrosine-protein kinase BTK) activates [this gene product] [HPRD, PhosphoPoint, Wang; PMID 11226282, 11598012, 8629002, 8630736]
CBLB (E3 ubiquitin-protein ligase CBL-B) inhibits [this gene product] [BioGRID, HPRD, KEGG, NetPath, SIGNOR, SPIKE, Wang; PMID 27428901, 10022120, 12771181, 16189514]
CD22 (B-cell receptor CD22) acts on [this gene product] [HINT, HPRD, InnateDB, IntAct, Li2012, NetPath, SPIKE, Wang; PMID 8627166, 8647200, 12393534, 17145710]
PTK2B (Protein-tyrosine kinase 2-beta) activates [this gene product] [Adhesome, Cui2007, HPRD, Wang; PMID 10747947, 15105428, 8816475, 9560226]
VAV2 (Guanine nucleotide exchange factor VAV2) activates [this gene product] [Adhesome, HINT, HPRD, Lit-BM-17, NetPath, SPIKE; PMID 10592173, 11262396, 15345594, 10749872]
BLNK (B-cell linker protein) activates [this gene product] [Cui2007, HPRD, KEGG, SPIKE, Wang; PMID 10981967, 16189514, 18369315]
CD247 (T-cell surface glycoprotein CD3 zeta chain) activates [this gene product] [ELM, InnateDB, KEGG, Li2012, Wang; PMID 7761456, 9295038, 7522230]
CD3E (T-cell surface glycoprotein CD3 epsilon chain) acts on [this gene product] [ELM, HINT, HPRD, IntAct, Li2012, Lit-BM-17; PMID 17617578, 7761456, 9698567]
CHEK1 (Serine/threonine-protein kinase Chk1) inhibits [this gene product] [PhosphoSite, REACH, SIGNOR, Sparser, iPTMnet; PMID 22585575, 25447675, 27381982]
EGFR (Epidermal growth factor receptor) acts on [this gene product] [DOMINO, HINT, NetworKIN, PhosphoPoint, SPIKE; PMID 16273093, 22973453, 17570479]
FGR (Tyrosine-protein kinase Fgr) activates [this gene product] [BioGRID, DOMINO, HPRD, Lit-BM-17, PhosphoPoint, SIGNOR, SPIKE, Wang; PMID 11672534, 15536084, 21746961]
PRKCA (Protein kinase C alpha type) activates [this gene product] [Adhesome, HPRD, PhosphoPoint, Wang; PMID 12881490, 15583006, 9531509]
PTK2 (Focal adhesion kinase 1) acts on [this gene product] [Adhesome, BioGRID, HPRD, PhosphoPoint, SPIKE, Wang; PMID 9169439, 9342235, 16189514]
TYROBP (TYRO protein tyrosine kinase-binding protein) activates [this gene product] [HINT, HPRD, KEGG, Li2012, Wang; PMID 10940905, 9830044, 9490415]
ABL1 (Tyrosine-protein kinase ABL1) activates [this gene product] [Adhesome, REACH, SIGNOR; PMID 7797565, 23100514]
CD79B (B-cell antigen receptor complex-associated protein beta chain) activates [this gene product] [HPRD, NetPath, SPIKE, Wang; PMID 12453414, 7538118]
ERBB2 (Receptor tyrosine-protein kinase erbB-2) acts on [this gene product] [DOMINO, HINT, PhosphoPoint, SPIKE; PMID 16273093, 22973453]
ERBB3 (Receptor tyrosine-protein kinase erbB-3) acts on [this gene product] [DOMINO, HINT, PhosphoPoint, SPIKE; PMID 16273093, 22973453]
ERBB4 (Receptor tyrosine-protein kinase erbB-4) acts on [this gene product] [DOMINO, HINT, PhosphoPoint, SPIKE; PMID 16273093, 22973453]
EZR (Ezrin) activates [this gene product] [Adhesome, SPIKE; PMID 12387735, 16189514]
GAB2 (GRB2-associated-binding protein 2) acts on [this gene product] [HPRD, Li2012, NetPath; PMID 11895767, 16371368]
GP1BA (Platelet glycoprotein Ib alpha chain) acts on [this gene product] [InnateDB, REACH; PMID 10477689, 33255747]
IL2RB (Interleukin-2 receptor subunit beta) acts on [this gene product] [HPRD, Li2012, NetPath, SPIKE, Wang; PMID 7600304, 9520455]
INPP5D (Phosphatidylinositol 3,4,5-trisphosphate 5-phosphatase 1) inhibits [this gene product] [Adhesome, SIGNOR; PMID 22267732, 32323266]
LAT (Linker for activation of T-cells family member 1) acts on [this gene product] [HPRD, Li2012, SPIKE, Wang; PMID 9891970, 16189514]
PIK3CA (Phosphatidylinositol 4,5-bisphosphate 3-kinase catalytic subunit alpha isoform) activates [this gene product] [Adhesome, Wang; PMID 10592173, 9720763]
PTPN11 (Tyrosine-protein phosphatase non-receptor type 11) inhibits [this gene product] [Adhesome, KEGG, SIGNOR; PMID 10942405, 23182168]
CD3G (T-cell surface glycoprotein CD3 gamma chain) acts on [this gene product] [HINT, InnateDB, Li2012; PMID 11493682]
CD79A+CD79B+P0DOX3+P0DOX7 complex activates [this gene product] [SIGNOR; PMID 32323266]
CD79A+CD79B+P0DOX3+P0DOX8 complex activates [this gene product] [SIGNOR; PMID 32323266]
CD79A+CD79B+P0DOX6+P0DOX7 complex activates [this gene product] [SIGNOR; PMID 32323266]
CD79A+CD79B+P0DOX6+P0DOX8 complex activates [this gene product] [SIGNOR; PMID 32323266]
CLEC1B (C-type lectin domain family 1 member B) acts on [this gene product] [InnateDB, KEGG, Li2012; PMID 16174766]
DBNL (Drebrin-like protein) acts on [this gene product] [HPRD, Li2012; PMID 9891087]
DUSP3 (Dual specificity protein phosphatase 3) acts on [this gene product] [HPRD, Li2012; PMID 12447358]
FCRL3 (Fc receptor-like protein 3) activates [this gene product] [SIGNOR; PMID 12051764]
JAK1 (Tyrosine-protein kinase JAK1) activates [this gene product] [HPRD, PhosphoPoint, SPIKE, Wang; PMID 10825200]
MAP4K1 (Mitogen-activated protein kinase kinase kinase kinase 1) acts on [this gene product] [HPRD, PhosphoPoint; PMID 11514608]
MAPK3 (Mitogen-activated protein kinase 3) acts on [this gene product] [HPRD, PhosphoPoint; PMID 9218456]
MSN (Moesin) acts on [this gene product] [Adhesome, Li2012; PMID 12387735]
MYC (Myc proto-oncogene protein) inhibits [this gene product] [SPIKE; PMID 17093053]
NEDD4 (E3 ubiquitin-protein ligase NEDD4) inhibits [this gene product] [SIGNOR; PMID 11046148]
NFAM1 (NFAT activation molecule 1) acts on [this gene product] [HPRD, Li2012, NetPath, SPIKE, Wang; PMID 15143214]
PAK2 (Serine/threonine-protein kinase PAK 2) activates [this gene product] [InnateDB, SIGNOR; PMID 14673144]
PRKAA1 (5'-AMP-activated protein kinase catalytic subunit alpha-1) acts on [this gene product] [PhosphoSite, iPTMnet; PMID 22848421]
PRKD1 (Serine/threonine-protein kinase D1) activates [this gene product] [HPRD, NetPath, PhosphoPoint, SPIKE, Wang, iPTMnet; PMID 8885868]
PXN (Paxillin) activates [this gene product] [Adhesome, HPRD; PMID 9590268]
RPS6KA1 (Ribosomal protein S6 kinase alpha-1) acts on [this gene product] [HPRD, PhosphoPoint; PMID 9218456]
SH2B1 (SH2B adapter protein 1) inhibits [this gene product] [SIGNOR; PMID 32323266]
VAV3 (Guanine nucleotide exchange factor VAV3) activates [this gene product] [Adhesome; PMID 10592173]
Signalling regulators without a cited paper, each inhibits [this gene product]: AMBP, HRC [KEGG]; IBTK, KLRG1, SH3BP5 [Wang]
Signalling regulators without a cited paper, each activates [this gene product]: BCR, TRAPPC9 [Cui2007, Wang]; CD2, CD28, FCGR3A, ITGAV, MAPK14, PRKCD, PRKCE, PRKCQ, SPP1, TBXA2R [Wang]; FCER1A [Cui2007, KEGG, Wang]; FCGR2B [KEGG]; FCGR2C, FCGR3B [KEGG, Wang]
Signalling regulators without a cited paper, each acts on [this gene product]: CLEC7A [KEGG, Li2012]
ETS2 (Protein C-ets-2) induces transcription of [this gene product] [ExTRI, NTNU.Curated; PMID 22354960]
JUN (Transcription factor Jun) induces transcription of [this gene product] [ExTRI, NTNU.Curated, TRRUST, DoRothEA confidence D; PMID 22354960]
PPARG (Peroxisome proliferator-activated receptor gamma) induces transcription of [this gene product] [ExTRI, NTNU.Curated; PMID 22472882]
RUNX1 (Runt-related transcription factor 1) regulates transcription of [this gene product] [PAZAR, ReMap, DoRothEA confidence B; PMID 20019798]
Transcription factors without a cited paper, each regulates transcription of [this gene product]: TP53 [PAZAR, RegNetwork, TRED, DoRothEA confidence A]
hsa-miR-27a targets the mRNA of [this gene product] [miRTarBase; PMID 33402173]
Small molecules without a cited paper, each acts on [this gene product]: 176870, 25141092, 3062316, 36314, 5291 [CancerDrugsDB]
Phosphorylation at Tyr131 by [this gene product] [HPRD, KEA, Reactome, SIGNOR; PMID 9820500]; LYN [HPRD, KEA; PMID 9820500]
Phosphorylation at Ser178 by PRKAA1 [PhosphoSite]
Phosphorylation at Ser295 by CHEK1 [PhosphoSite, REACH, SIGNOR, Sparser; PMID 22585575, 25447675, 27381982]
Phosphorylation at Tyr323 by [this gene product] [HPRD, KEA, Li2012, PhosphoSite, RLIMS-P, Reactome, SIGNOR, Sparser, phosphoELM; PMID 16497976, 17016520, 17389395, 20058876, 9857068, 19306898, 26870803, 9820500]; LYN [KEA, PhosphoSite, REACH, Sparser, dbPTM; PMID 9820500, 25045209, 17389395, 18083107, 19369195, 21469132]
Phosphorylation at Tyr348 by [this gene product] [HPRD, KEA, PhosphoSite, RLIMS-P, Reactome, SIGNOR, phosphoELM; PMID 16497976, 8657103, 12522270, 11250739, 9151714, 9820500]; LYN [KEA, PhosphoSite; PMID 8657103]
Phosphorylation at Tyr352 by [this gene product] [HPRD, KEA, PhosphoSite, REACH, RLIMS-P, Reactome, SIGNOR, phosphoELM; PMID 16497976, 8657103, 12522270, 28105029, 31519182, 9820500]; LYN [KEA, PhosphoSite, REACH, Sparser; PMID 8657103, 24547708]; ABL1 [REACH, SIGNOR; PMID 23100514]
Phosphorylation at Tyr525 by [this gene product] [HPRD, KEA, PhosphoSite, REACH, RLIMS-P, Reactome, SIGNOR, phosphoELM; PMID 8657103, 26584182, 26756335, 9820500]; LYN [PhosphoSite]
Phosphorylation at Tyr526 by [this gene product] [HPRD, KEA, PhosphoSite, RLIMS-P, Reactome, SIGNOR, phosphoELM; PMID 8657103, 24941108, 9820500]; LYN [PhosphoSite]
Binding partners, no direction known: AKT1 [NetPath, SPIKE; PMID 19783684]; CD33 [HINT, InnateDB; PMID 12763134, 17947393]; IL4R [NetPath, SPIKE; PMID 19783684]; ITGB1 [Adhesome, Wang; PMID 10051438]; POU2AF1 [HPRD, SPIKE; PMID 16713566, 17145710]; TNFRSF1A [HPRD, NetPath; PMID 16291755, 15240695]

Intercellular roles and location: adhesion, cell adhesion, intracellular, plasma membrane, receptor
SIGNOR pathways: B-cell activation
NetPath pathways: B cell receptor (BCR); Interleukin-2 (IL-2); Interleukin-3 (IL-3); Interleukin-4 (IL-4); Interleukin-5 (IL-5); Receptor activator of nuclear factor kappa-B ligand (RANKL); T Cell Receptor (TCR); Tumor necrosis factor (TNF) alpha
SignaLink pathways: B-cell receptor; TGF

Target: SYK
Identifier: P43405
Protein name: Tyrosine-protein kinase SYK